DDX21
Type: protein
Organism: Homo sapiens
Identifier: Q9NR30
Protein name: Nucleolar RNA helicase 2

Curated causal relations that act on it:
DDX1 (ATP-dependent RNA helicase DDX1) up-regulates the activity of DDX21 by binding.
  Evidence (PMID 21703541; Mus musculus): We demonstrated here that DDX1-DDX21-DHX36 represents a dsRNA sensor that uses the adaptor molecule TRIF to activate the NF-κB pathway and type I IFN responses in dendritic cells. Our study suggests that the DDX1-DDX21-DHX36 complex represents this missing poly I:C sensor, which uses DDX1 to bind poly I:C and uses DDX21 and DXH36 to bind TRIF. Poly I:C is a synthetic form of RNA that mimics double-stranded viral RNA.

SIRT7 (NAD-dependent protein deacetylase sirtuin-7) up-regulates the activity of DDX21 by deacetylation at Lys18 (LESDTAMkKGETLRK), Lys600 (HFKQSAEkLIEEKGA), Lys137 (PKKMKKEkEMNGETR).
  Evidence (PMID 28790157): Significantly, the activity of DDX21 is regulated by acetylation. Acetylation by CBP inhibits DDX21 activity, while deacetylation by SIRT7 augments helicase activity and overcomes R-loop-mediated stalling of RNA polymerases. acetylation of K18, K137, and K600 impairs the helicase activity of DDX21.

CREBBP (Histone lysine acetyltransferase CREBBP) down-regulates the activity of DDX21 by acetylation at Lys18 (LESDTAMkKGETLRK), Lys137 (PKKMKKEkEMNGETR), Lys600 (HFKQSAEkLIEEKGA).
  Evidence (PMID 28790157): Significantly, the activity of DDX21 is regulated by acetylation. Acetylation by CBP inhibits DDX21 activity, while deacetylation by SIRT7 augments helicase activity and overcomes R-loop-mediated stalling of RNA polymerases. acetylation of K18, K137, and K600 impairs the helicase activity of DDX21.